# Maleylacetoacetate isomerase (GSTZ1, UniProt O43708)

Organism: Homo sapiens
EC: 5.2.1.2; 2.5.1.18
Copies in the complex: 2

## Function
Bifunctional enzyme showing minimal glutathione-conjugating activity with ethacrynic acid and 7-chloro-4-nitrobenz-2-oxa-1,3-diazole and maleylacetoacetate isomerase activity. Has also low glutathione peroxidase activity with T-butyl and cumene hydroperoxides. Is able to catalyze the glutathione dependent oxygenation of dichloroacetic acid to glyoxylic acid.

## Reactions catalysed
Maleylacetoacetic acid => 4-Fumarylacetoacetic acid